MNXR164023: reaction in the MetaNetX namespace

Reaction: trans,octacis-decaprenylphospho-beta-D-mannose (MNXM1369515) + a 2-O-(6-O-acyl-alpha-D-mannosyl)-6-O-[alpha-D-mannosyl-(1->6)-alpha-D-mannosyl]-1-phosphatidyl-1D-myo-inositol (MNXM743779) = trans,octa-cis-decaprenyl phosphate (MNXM1371455) + H(+) (MNXM1) + a 2-O-(6-O-acyl-alpha-D-mannosyl)-6-O-[alpha-D-mannosyl-(1->6)-alpha-D-mannosyl-(1->6)-alpha-D-mannosyl]-1-phosphatidyl-1D-myo-inositol (MNXM743780)
Mass and charge balanced.
Compounds:
- trans,octacis-decaprenylphospho-beta-D-mannose (MNXM1369515; metacycM:BETA-D-MANNOSYLPHOSPHODECAPRENOL), C56H92O9P, charge -1, SMILES CC(C)=CCC/C(C)=C/CC/C(C)=C\CC/C(C)=C\CC/C(C)=C\CC/C(C)=C\CC/C(C)=C\CC/C(C)=C\CC/C(C)=C\CC/C(C)=C\COP(=O)([O-])O[C@@H]1O[C@H](CO)[C@@H](O)[C@H](O)[C@@H]1O
- a 2-O-(6-O-acyl-alpha-D-mannosyl)-6-O-[alpha-D-mannosyl-(1->6)-alpha-D-mannosyl]-1-phosphatidyl-1D-myo-inositol (MNXM743779; metacycM:AcPIM3), C30H45O29P*3, charge -1, SMILES [*]C(=O)OC[C@H](COP(=O)([O-])O[C@@H]1[C@H](O[C@H]2O[C@H](COC([*])=O)[C@@H](O)[C@H](O)[C@@H]2O)[C@H](O)[C@@H](O)[C@H](O)[C@H]1O[C@H]1O[C@H](CO[C@H]2O[C@H](CO)[C@@H](O)[C@H](O)[C@@H]2O)[C@@H](O)[C@H](O)[C@@H]1O)OC([*])=O
- trans,octa-cis-decaprenyl phosphate (MNXM1371455; chebi:65079), C50H81O4P, charge -2, SMILES CC(C)=CCC/C(C)=C/CC/C(C)=C\CC/C(C)=C\CC/C(C)=C\CC/C(C)=C\CC/C(C)=C\CC/C(C)=C\CC/C(C)=C\CC/C(C)=C\COP(=O)([O-])[O-]
- H(+) (MNXM1; mnx:PROTON), H, charge 1, SMILES [H+]
- a 2-O-(6-O-acyl-alpha-D-mannosyl)-6-O-[alpha-D-mannosyl-(1->6)-alpha-D-mannosyl-(1->6)-alpha-D-mannosyl]-1-phosphatidyl-1D-myo-inositol (MNXM743780; metacycM:AcPIM4), C36H55O34P*3, charge -1, SMILES [*]C(=O)OC[C@H](COP(=O)([O-])O[C@@H]1[C@H](O[C@H]2O[C@H](COC([*])=O)[C@@H](O)[C@H](O)[C@@H]2O)[C@H](O)[C@@H](O)[C@H](O)[C@H]1O[C@H]1O[C@H](CO[C@H]2O[C@H](CO[C@H]3O[C@H](CO)[C@@H](O)[C@H](O)[C@@H]3O)[C@@H](O)[C@H](O)[C@@H]2O)[C@@H](O)[C@H](O)[C@@H]1O)OC([*])=O
EC numbers: 2.4.1.M24

The same reaction in each source database:
- MetaCyc RXN-18681: trans,octacis-decaprenylphospho-beta-D-mannose + a 2-O-(6-O-acyl-alpha-D-mannosyl)-6-O-[alpha-D-mannosyl-(1->6)-alpha-D-mannosyl]-1-phosphatidyl-1D-myo-inositol => a 2-O-(6-O-acyl-alpha-D-mannosyl)-6-O-[alpha-D-mannosyl-(1->6)-alpha-D-mannosyl-(1->6)-alpha-D-mannosyl]-1-phosphatidyl-1D-myo-inositol + trans,octacis-decaprenyl phosphate + H+
